# HSPB1
Organism: Homo sapiens

Complexes listed under this subunit:
HSPB1 x2 [PDB; PDB:3q9q, PDB:4mjh, PDB:2n3j, PDB:6gjh, PDB:6dv5]
HT_DM_Cluster277: HSPB6, UBR5, CRYAA, CRYAB, HSPB1, HSPB3, HSPB2, HSPB8 [Compleat; PMID 22036573]